Candidate Homo sapiens genes, from OCR of the figure and alias matching: SPNS2, SPHK2, SPHK1

Caption: Schematic illustration of the sphingolipid metabolic pathway in CHO cells expressing SPHK1/2 and hSPNS2. S1P and FTY720-P are synthesized through the phosphorylation of Sph and FTY720 by SPHK1 and/or SPHK2, respectively. S1P and FTY720-P are exported through SPNS2. Intracellularly, FTY720 inhibits the conversion of DH-Sph into DH-Cer and S1P into hexadecenal.
Paper: The Sphingosine 1-Phosphate Transporter, SPNS2, Functions as a Transporter of the Phosphorylated Form of the Immunomodulating Agent FTY720. Hisano Yu, et al. J Biol Chem. 2011 Jan 21;286(3):1758-1766. PMC3023470, F9
Pathway figure: Schematic illustration of the sphingolipid metabolic pathway in CHO cells expressing SPHK1/2 and hSPNS2
